CD200 antigen
KEGG ortholog K06556
Symbol: CD200

Functional classification:
- KEGG Orthology (KO) > Brite Hierarchies > Protein families: signaling and cellular processes > CD molecules
- CD molecules > Proteins

Genes in model organisms:
- Homo sapiens (human): CD200
- Mus musculus (house mouse): Cd200l2, Cd200, Cd200l1
- Rattus norvegicus (rat): Cd200, Cd200l2, Cd200l1
- Danio rerio (zebrafish): zgc:113337

References:
- Gao S et al. Decreased CD200R expression on monocyte-derived macrophages correlates with Th17/Treg imbalance and disease activity in rheumatoid arthritis patients. Inflamm Res 63:441-50 (2014) doi:10.1007/s00011-014-0716-6
